Caption: Schematic Diagram Showing that NXA3 Is Involved in the Progression of IA through the JNK Signaling Pathway
Paper: ANXA3 Silencing Ameliorates Intracranial Aneurysm via Inhibition of the JNK Signaling Pathway. Yang Wang, et al. Mol Ther Nucleic Acids. 2019 Sep 6;17:540-550. PMC6661453, F10
Pathway figure: IA through the JNK Signaling Pathway
